Organism: Methylorubrum extorquens (strain CM4 / NCIMB 13688) (Methylobacterium extorquens)

Sub-pathway: protein N(6)-(lipoyl)lysine from octanoyl-[acyl-carrier-protein]
Step 2 of 2: Lipoyl synthase, gene lipA (Mchl_3027), UniProt B7KRC9, EC 2.8.1.8
  [[Fe-S] cluster scaffold protein carrying a second [4Fe-4S](2+) cluster] + N(6)-octanoyl-L-lysyl-[protein] + 2 oxidized [2Fe-2S]-[ferredoxin] + 2 S-adenosyl-L-methionine + 4 H(+) = [[Fe-S] cluster scaffold protein] + N(6)-[(R)-dihydrolipoyl]-L-lysyl-[protein] + 4 Fe(3+) + 2 hydrogen sulfide + 2 5'-deoxyadenosine + 2 L-methionine + 2 reduced [2Fe-2S]-[ferredoxin] [RHEA:16585]
  Cofactors: [4Fe-4S] cluster
  Location: Cytoplasm
  Evidence for the pathway: by sequence model

Pathway: protein lipoylation via endogenous pathway (protein modification) in Methylorubrum extorquens (strain CM4 / NCIMB 13688) (Methylobacterium extorquens).
